Pathway figure: Genetic mutations of signaling molecules implicated in mTOR pathway (red Xs)
Paper: Frontier of Epilepsy Research - mTOR signaling pathway. Chang-Hoon Cho. Exp Mol Med. 2011 May 31;43(5):231-274. PMC3104248, F2
Candidate Homo sapiens genes, from OCR of the figure and alias matching: STRADA, PDK1, RHEB

Caption: Genetic mutations of signaling molecules implicated in mTOR pathway (red Xs). Red arrows (up- or downward) indicate the changes in activity of particular molecules in epileptic conditions. Causatives for acquired epilepsy are described in gray. Therapeutic intervening possibilities are shown in boxes. NT - neurotransmitter receptor.
